# ThiR regulon

Organism: Metallosphaera sedula DSM 5348
Source: RegPrecise 3
Regulator type: Transcription factor
Regulation mode: repressor
Size: 2 genes in 2 operons
Method: comparative genomics reconstruction; positions are relative to the first gene's start codon

Regulated operons:
Operon thiC
  Site: CTTATAACTTACTTTATAAT at -18 (score 5.8)
  thiC (Msed_0906): Thiamin biosynthesis protein ThiC
Operon thi4
  Site: TTTATAACTTAGTTTATAAG at -42 (score 6.1)
  thi4 (Msed_2221): Thiazole biosynthetic enzyme Thi4

Biological process: Thiamine transport; Thiamine biosynthesis
Effector: Thiamine phosphate
Regulator family: [Other]
Regulator locus tag: Msed_2166
Regulog: ThiR - Sulfolobales
